1,3-dihydroxy-2-hydroxymethylpropyl-2-ammonium 2-((R)-3-cyclo-hexyl-1-phenylpropyl)-1,3-dioxo-2,3-dihydro-1H-isoindole-5-carboxylate monohydrate
Homo sapiens, Comparative Toxicogenomics Database, MeSH C503118

1,3-dihydroxy-2-hydroxymethylpropyl-2-ammonium 2-((R)-3-cyclo-hexyl-1-phenylpropyl)-1,3-dioxo-2,3-dihydro-1H-isoindole-5-carboxylate monohydrate results in decreased expression of protein:
- IGHE, IL5 (PMID 15821026)
